Kinase: Tie1 (tyrosine kinase with immunoglobulin-like and EGF-like domains 1)
Species: Mus musculus
Database: PhosphoSitePlus kinase-substrate dataset
Notation: residue and position, then seven residues on each side, with modifiable residues in lower case

Substrates (1):
- Tie1 (tyrosine kinase with immunoglobulin-like and EGF-like domains 1): Y1113 MLEARKAyVNMSLFE (in vivo and in vitro)
